Organism: Escherichia coli O157:H7

Sub-pathway: UDP-4-deoxy-4-formamido-beta-L-arabinose from UDP-alpha-D-glucuronate
Step 1 of 3: Bifunctional polymyxin resistance protein ArnA, gene arnA (Z3513), UniProt Q8XDZ3, EC 2.1.2.13, 1.1.1.305
  UDP-alpha-D-glucuronate + NAD(+) = UDP-beta-L-threo-pentopyranos-4-ulose + CO2 + NADH [RHEA:24702]
  UDP-4-amino-4-deoxy-beta-L-arabinose + (6R)-10-formyltetrahydrofolate = UDP-4-deoxy-4-formamido-beta-L-arabinose + (6S)-5,6,7,8-tetrahydrofolate + H(+) [RHEA:24706]
  Evidence for the pathway: by sequence model
Step 2 of 3: UDP-4-amino-4-deoxy-L-arabinose--oxoglutarate aminotransferase, gene arnB (Z3511), UniProt Q7AC24, EC 2.6.1.87
  UDP-4-amino-4-deoxy-beta-L-arabinose + 2-oxoglutarate = UDP-beta-L-threo-pentopyranos-4-ulose + L-glutamate [RHEA:24710]
  Cofactors: pyridoxal 5'-phosphate
  Function: Catalyzes the conversion of UDP-4-keto-arabinose (UDP-Ara4O) to UDP-4-amino-4-deoxy-L-arabinose (UDP-L-Ara4N). The modified arabinose is attached to lipid A and is required for resistance to polymyxin and cationic antimicrobial peptides.
  Evidence for the pathway: by sequence model
Step 3 of 3: Bifunctional polymyxin resistance protein ArnA, gene arnA (Z3513), UniProt Q8XDZ3, EC 2.1.2.13, 1.1.1.305
  UDP-alpha-D-glucuronate + NAD(+) = UDP-beta-L-threo-pentopyranos-4-ulose + CO2 + NADH [RHEA:24702]
  UDP-4-amino-4-deoxy-beta-L-arabinose + (6R)-10-formyltetrahydrofolate = UDP-4-deoxy-4-formamido-beta-L-arabinose + (6S)-5,6,7,8-tetrahydrofolate + H(+) [RHEA:24706]
  Evidence for the pathway: by sequence model

Pathway: UDP-4-deoxy-4-formamido-beta-L-arabinose biosynthesis (nucleotide-sugar biosynthesis) in Escherichia coli O157:H7.
